S-adenosyl-L-methionine biosynthesis in Yersinia pestis bv. Antiqua (strain Antiqua)

Class: Amino-acid biosynthesis

Sub-pathway: S-adenosyl-L-methionine from L-methionine
Step 1 of 1: S-adenosylmethionine synthase, gene metK (YPA_0335), UniProt Q1CB69, EC 2.5.1.6
  L-methionine + ATP + H2O = S-adenosyl-L-methionine + phosphate + diphosphate [RHEA:21080]
  Cofactors: Mg(2+), K(+)
  Location: Cytoplasm
  Evidence for the pathway: by sequence model
